Candidate Homo sapiens genes, from OCR of the figure and alias matching: SUFU, KIF7, SMO

Caption: Hh signaling pathway in vertebrate. (A) In the absence of Hh ligands, low levels of PI(4)P intact with Ptch. Ptch represses Smo activity by preventing its accumulation within cilia. Smo associates with SENP family members leading to its ubiquitination and degradation. Glis associate with SuFu and Kif7 to form the complex in the cytoplasm associated with microtubules. PKA, Cklα and Gsk3β promote phosphorylation of Glis to suppress their transcriptional activity (GliR). (B) In the presence of Hh ligands, inhibition of Smo by Ptch was relieved, leading to the translocation and accumulation of Smo at cilia. PI(4)P directly binds Smo which then triggers Smo phosphorylation. Sumoylation and cholesterol modification on D95 are also required for Hh signaling pathway activation. Glis dissociate the SuFu-Gli complex. Glis were in their active forms (GliA). GliA enters into the nucleus to regulate gene expression.
Paper: Role of canonical Hedgehog signaling pathway in liver. Lili Gao, et al. Int J Biol Sci. 2018;14(12):1636-1644. PMC6216024, Figure 1
Pathway figure: Hedgehog signaling pathway
